superpathway of linamarin and lotaustralin biosynthesis (MetaCyc pathway)

25 reactions in ModelSEED biochemistry, ordered through shared intermediates.

1. NADPH + O2 + L-Valine => H2O + NADP + N-hydroxy-L-valine
  valine N-monooxygenase, rxn24036
2. NADPH + O2 + H+ + N-hydroxy-L-valine => H2O + NADP + N,N-dihydroxy-L-valine
  CYP79D2, rxn24038
3. H+ + N,N-dihydroxy-L-valine => H2O + CO2 + Isobutyraldehyde oxime
  N,N-dihydroxy-L-valine carboxy-lyase, rxn24040
4. Isobutyraldehyde oxime <=> (Z)-2-methylpropanal-oxime
  2-methylpropanal-oxime cis-trans isomerase, rxn24042; dG'0 0.0 +/- 0.0 kcal/mol (eQuilibrator)
5. NADPH + (Z)-2-methylpropanal-oxime => H2O + NADP + H+ + Isobutyronitrile
  RXN-5081.c, rxn24044; EC 1.14.13.-
6. NADPH + O2 + H+ + Isobutyronitrile => H2O + NADP + Acetone cyanhydrin
  RXN-5082.c, rxn24045; EC 1.14.13.-
7. Acetone cyanhydrin + UDP-GLUCOSE <=> UDP + H+ + Linamarin
  uridine diphosphoglucose-ketone glucosyltransferase, rxn20039; EC 2.4.1.63
8. UDP + H+ + Linamarin <=> UDP-glucose + Acetone cyanhydrin
  UDPglucose:2-hydroxy-2-methylpropanenitrile beta-D-glucosyltransferase, rxn02589; EC 2.4.1.63
9. NADPH + O2 + L-Isoleucine => H2O + NADP + 2-(hydroxyamino)-3-methylpentanoate
  CYP79D3, rxn25721
10. NADPH + O2 + H+ + 2-(hydroxyamino)-3-methylpentanoate => H2O + NADP + N,N-dihydroxy-L-isoleucine
  CYP79D3, rxn25725
11. H+ + N,N-dihydroxy-L-isoleucine => H2O + CO2 + (E)-2-methylbutanal oxime
  L-isoleucine,NADPH:oxygen oxidoreductase (N-hydroxylating), rxn25727
12. (E)-2-methylbutanal oxime <=> (Z)-2-methylbutanal oxime
  2-methylbutanal oxime cis-trans isomerase, rxn25729; dG'0 0.0 +/- 0.0 kcal/mol (eQuilibrator)
13. (Z)-2-methylbutanal oxime => H2O + 2-methylbutyronitrile
  RXN-9641.c, rxn25731; EC 1.14.13.-
14. NADPH + O2 + H+ + 2-methylbutyronitrile => H2O + NADP + 2-Hydroxy-2-methylbutyronitriles
  RXN-9642.c, rxn25732; EC 1.14.13.-
15. 2-Hydroxy-2-methylbutyronitriles + UDP-GLUCOSE <=> UDP + H+ + Lotaustralin
  RXN-9643.c, rxn25733; EC 2.4.1.63
16. UDP-glucose + (2R)-2-Hydroxy-2-methylbutanenitrile <=> UDP + H+ + Lotaustralin
  RXN-9643.c.metaexp.CPD-12575_CPD-12699, rxn37424; EC 2.4.1.63
17. UDP-glucose + 2-Hydroxy-2-methylbutyronitriles <=> UDP + H+ + Lotaustralin
  RXN-9643.c.metaexp.CPD-12575_CPD-12700, rxn37425; EC 1.11.1.13, 1.16.3.-, 2.4.1.25, 2.4.1.63, 2.4.1.8, 3.2.1.20, 4.2.1.131
18. O2 + L-Isoleucine + Reduced flavin <=> H2O + 2 H+ + Flavin + 2-(hydroxyamino)-3-methylpentanoate
  CYP79D3, rxn45268
19. O2 + Reduced flavin + 2-(hydroxyamino)-3-methylpentanoate <=> H2O + H+ + Flavin + N,N-dihydroxy-L-isoleucine
  CYP79D3, rxn41726
20. O2 + L-Valine + Reduced flavin <=> H2O + 2 H+ + Flavin + N-hydroxy-L-valine
  CYP79D2, rxn45689
21. O2 + Reduced flavin + N-hydroxy-L-valine <=> H2O + H+ + Flavin + N,N-dihydroxy-L-valine
  CYP79D2, rxn45599
22. NADPH + O2 + H+ + 2-methylbutyronitrile => H2O + NADP + (2R)-2-Hydroxy-2-methylbutanenitrile
  RXN-9642.c.metaexp.CPD-12699, rxn37423; EC 1.14.13.-
23. (Z)-2-methylpropanal-oxime => H2O + Isobutyronitrile
  unnamed reaction, rxn41886
24. O2 + Isobutyronitrile + Reduced flavin <=> H2O + H+ + Acetone cyanhydrin + Flavin
  unnamed reaction, rxn48420
25. O2 + Reduced flavin + 2-methylbutyronitrile <=> H2O + H+ + Flavin + 2-Hydroxy-2-methylbutyronitriles
  unnamed reaction, rxn43953

Classes: Cyanogenic Glucoside Biosynthesis; Nitrogen-Containing Glucoside Biosynthesis; Nitrogen-Containing Secondary Compound Biosynthesis; Secondary Metabolite Biosynthesis

Contains: linamarin biosynthesis; lotaustralin biosynthesis